NAD+ depletion as a central mechanism linking photoaging and skin carcinogenesis: the protective role of nicotinamide
Skin Cancer Prevention and Antiaging: Role of Nicotinamide. Francesco Moro, et al. Int J Mol Sci. 2026 Jun;27(11). PMC13256647, F2

NAD+ depletion as a central mechanism linking photoaging and skin carcinogenesis: the protective role of nicotinamide. Ultraviolet radiation, oxidative stress, and aging promote NAD+ consumption through PARP, CD38, and sirtuins, leading to genomic instability, impaired DNA repair, and tissue damage. These processes contribute to both photoaging and tumor development. Nicotinamide (NAM), via the salvage pathway, restores NAD+ levels, enhances DNA repair, reduces inflammation and oxidative stress, and counteracts these pathogenic mechanisms
